Text mining of the figure suggests these Homo sapiens genes: IL1A, IL1B, TGFB3, IL33, IL6, CXCL8, TGFB2, TNF, TGFB1

Caption: Mechanism of radiation-induced bystander effects. IR activates the intercellular signal transduction pathway in targeted cells, one of which is NF-κB, and bystander factors are secreted into the medium. They stimulate transcription of genes, including COX-2 and iNOS, whose products then augment synthesis of ROS and NO, thereby perpetuating bystander responses. Bystander signals are also transmitted to the neighboring cells through GJIC. COX-2, cyclooxygenase-2; GJIC, gap-junctional intercellular communication; IL, interleukin; iNOS, inducible nitric oxide synthase; IR, ionizing radiation; NF-κB, nuclear factor kappa-light-chain-enhancer of activated B cells; ROS, reactive oxygen species. To see this illustration in color, the reader is referred to the web version of this article at www.liebertpub.com/wound
Paper: Radiation-Induced Bystander Response: Mechanism and Clinical Implications. Keiji Suzuki, et al. Adv Wound Care (New Rochelle). 2014 Jan 1;3(1):16-24. PMC3899946, F1
Pathway figure: Radiation-Induced Bystander Response: Mechanism and Clinical Implications
